Targets of SKN7
Saccharomyces cerevisiae S288C, Saccharomyces Genome Database

Regulator gene: YHR206W, kinase-regulated stress-responsive transcription factor SKN7

Targets (167):
- SNR47 (snR47), ncRNA: chromatin immunoprecipitation-chip
- YNCL0035C (tA(AGC)L), tRNA-Ala: chromatin immunoprecipitation-chip
- URA7 (YBL039C), CTP synthase URA7: chromatin immunoprecipitation-chip, cellular response to heat
- YBL071C-B, uncharacterized protein: chromatin immunoprecipitation-chip, cellular response to heat
- ATP1 (YBL099W), F1F0 ATP synthase subunit alpha: chromatin immunoprecipitation-chip
- FIG1 (YBR040W), Fig1p: chromatin immunoprecipitation-chip, cellular response to heat
- YBR053C, regucalcin: chromatin immunoprecipitation-chip
- YRO2 (YBR054W), Yro2p: chromatin immunoprecipitation-chip
- NRG2 (YBR066C), Nrg2p: chromatin immunoprecipitation-chip
- SLM4 (YBR077C), Slm4p: chromatin immunoprecipitation-chip, cellular response to heat; chromatin immunoprecipitation-chip
- ECM33 (YBR078W), Ecm33p: chromatin immunoprecipitation-chip
- YBR085C-A, uncharacterized protein: chromatin immunoprecipitation-chip
- TPS1 (YBR126C), alpha,alpha-trehalose-phosphate synthase (UDP-forming) TPS1: chromatin immunoprecipitation-chip, cellular response to heat
- ICS2 (YBR157C), Ics2p: chromatin immunoprecipitation-chip
- AMN1 (YBR158W), Amn1p: chromatin immunoprecipitation-chip
- GPX2 (YBR244W), glutathione peroxidase GPX2: microarray RNA expression level
- PGK1 (YCR012W), phosphoglycerate kinase: chromatin immunoprecipitation-chip, cellular response to heat
- SSK22 (YCR073C), mitogen-activated protein kinase kinase kinase SSK22: chromatin immunoprecipitation-chip
- SOL2 (YCR073W-A), Sol2p: chromatin immunoprecipitation-chip
- KNH1 (YDL049C), Knh1p: chromatin immunoprecipitation-chip, cellular response to heat; chromatin immunoprecipitation-chip
- YDR042C, uncharacterized protein: chromatin immunoprecipitation-chip
- NRG1 (YDR043C), transcriptional regulator NRG1: chromatin immunoprecipitation-chip
- HEM13 (YDR044W), coproporphyrinogen oxidase: chromatin immunoprecipitation-chip
- CPR1 (YDR155C), peptidylprolyl isomerase CPR1: chromatin immunoprecipitation-chip, cellular response to heat; chromatin immunoprecipitation-chip
- RPA14 (YDR156W), DNA-directed RNA polymerase I subunit RPA14: chromatin immunoprecipitation-chip, cellular response to heat; chromatin immunoprecipitation-chip
- HSP42 (YDR171W), heat shock protein HSP42: chromatin immunoprecipitation-chip, cellular response to heat
- GIC2 (YDR309C), Gic2p: chromatin immunoprecipitation-chip
- AGE1 (YDR524C), GTPase-activating protein AGE1: chromatin immunoprecipitation-chip
- YDR524C-B, uncharacterized protein: chromatin immunoprecipitation-chip
- YDR524W-C, uncharacterized protein: chromatin immunoprecipitation-chip
- SNA2 (YDR525W-A), Sna2p: chromatin immunoprecipitation-chip
- RBA50 (YDR527W), Rba50p: chromatin immunoprecipitation-chip
- IRC22 (YEL001C), Irc22p: chromatin immunoprecipitation-chip
- MNN1 (YER001W), alpha-1,3-mannosyltransferase MNN1: chromatin immunoprecipitation-chip
- YER010C, bifunctional 4-hydroxy-4-methyl-2-oxoglutarate aldolase/oxaloacetate decarboxylase: chromatin immunoprecipitation-chip
- TIR1 (YER011W), GPI-anchored mannoprotein: chromatin immunoprecipitation-chip
- IES5 (YER092W), Ies5p: chromatin immunoprecipitation-chip, cellular response to heat
- PEA2 (YER149C), Pea2p: chromatin immunoprecipitation-chip
- SPI1 (YER150W), Spi1p: chromatin immunoprecipitation-chip, cellular response to heat; chromatin immunoprecipitation-chip
- PET122 (YER153C), Pet122p: chromatin immunoprecipitation-chip
- OXA1 (YER154W), membrane insertase OXA1: chromatin immunoprecipitation-chip
- DDI2 (YFL061W), cyanamide hydratase: chromatin immunoprecipitation-chip, cellular response to heat
- PMC1 (YGL006W), calcium-transporting ATPase PMC1: chromatin immunoprecipitation-chip
- YGL006W-A, uncharacterized protein: chromatin immunoprecipitation-chip
- YGL007C-A, uncharacterized protein: chromatin immunoprecipitation-chip
- PMA1 (YGL008C), H(+)-exporting P2-type ATPase PMA1: chromatin immunoprecipitation-chip
- OCH1 (YGL038C), initiation-specific alpha-1,6-mannosyltransferase: chromatin immunoprecipitation-chip; microarray RNA expression level
- OLE1 (YGL055W), stearoyl-CoA 9-desaturase: chromatin immunoprecipitation-chip
- SDS23 (YGL056C), Sds23p: chromatin immunoprecipitation-chip
- PYC1 (YGL062W), pyruvate carboxylase 1: chromatin immunoprecipitation-chip, cellular response to heat
- MSB2 (YGR014W), Msb2p: chromatin immunoprecipitation-chip
- FMP48 (YGR052W), protein kinase FMP48: chromatin immunoprecipitation-chip
- PIL1 (YGR086C), lipid-binding protein PIL1: chromatin immunoprecipitation-chip
- YGR161W-C, uncharacterized protein: chromatin immunoprecipitation-chip, cellular response to heat
- MGA1 (YGR249W), Mga1p: chromatin immunoprecipitation-chip
- SCW4 (YGR279C), putative family 17 glucosidase: chromatin immunoprecipitation-chip
- NEM1 (YHR004C), Nem1-Spo7 phosphatase catalytic subunit NEM1: chromatin immunoprecipitation-chip
- EPS1 (YIL005W), protein disulfide isomerase EPS1: chromatin immunoprecipitation-chip, cellular response to heat
- SYG1 (YIL047C), Syg1p: chromatin immunoprecipitation-chip, cellular response to heat
- RPL34B (YIL052C), 60S ribosomal protein eL34 RPL34B: chromatin immunoprecipitation-chip, cellular response to heat
- YIL089W, uncharacterized protein: chromatin immunoprecipitation-chip, cellular response to heat
- SGA1 (YIL099W), glucan 1,4-alpha-glucosidase: chromatin immunoprecipitation-chip, cellular response to heat
- XBP1 (YIL101C), Xbp1p: chromatin immunoprecipitation-chip, cellular response to heat
- SDP1 (YIL113W), mitogen-activated protein kinase tyrosine protein phosphatase SDP1: chromatin immunoprecipitation-chip
- POR2 (YIL114C), putative porin POR2: chromatin immunoprecipitation-chip
- RHO3 (YIL118W), Rho family GTPase RHO3: chromatin immunoprecipitation-chip
- RPI1 (YIL119C), Rpi1p: chromatin immunoprecipitation-chip
- YAP5 (YIR018W), Yap5p: chromatin immunoprecipitation-chip, cellular response to heat
- MHP1 (YJL042W), Mhp1p: chromatin immunoprecipitation-chip, cellular response to heat
- SET4 (YJL105W), Set4p: chromatin immunoprecipitation-chip
- YJL107C, uncharacterized protein: chromatin immunoprecipitation-chip, cellular response to heat
- ASF1 (YJL115W), nucleosome assembly factor ASF1: chromatin immunoprecipitation-chip
- NCA3 (YJL116C), SUN family protein NCA3: chromatin immunoprecipitation-chip
- TDH2 (YJR009C), glyceraldehyde-3-phosphate dehydrogenase (phosphorylating) TDH2: chromatin immunoprecipitation-chip, cellular response to heat
- MIR1 (YJR077C), Mir1p: chromatin immunoprecipitation-chip, cellular response to heat
- BAT2 (YJR148W), branched-chain-amino-acid transaminase BAT2: chromatin immunoprecipitation-chip
- UGP1 (YKL035W), UTP glucose-1-phosphate uridylyltransferase: chromatin immunoprecipitation-chip, cellular response to heat
- AIM26 (YKL037W), Aim26p: chromatin immunoprecipitation-chip, cellular response to heat
- MSN4 (YKL062W), stress-responsive transcriptional activator MSN4: chromatin immunoprecipitation-chip
- YKL063C, uncharacterized protein: chromatin immunoprecipitation-chip
- SRX1 (YKL086W), sulfiredoxin: chromatin immunoprecipitation-chip
- CYT2 (YKL087C), cytochrome c1 heme lyase CYT2: chromatin immunoprecipitation-chip
- CWP1 (YKL096W), Cwp1p: microarray RNA expression level
- CWP2 (YKL096W-A), Cwp2p: chromatin immunoprecipitation-chip, cellular response to heat
- HAP4 (YKL109W), transcription factor HAP4: chromatin immunoprecipitation-chip
- KTI12 (YKL110C), Kti12p: chromatin immunoprecipitation-chip
- STE6 (YKL209C), ATP-binding cassette a-factor transporter STE6: chromatin immunoprecipitation-chip, cellular response to heat
- UTH1 (YKR042W), SUN family protein UTH1: chromatin immunoprecipitation-chip; microarray RNA expression level
- MRS4 (YKR052C), Fe(2+) transporter: chromatin immunoprecipitation-chip
- YKR075C, uncharacterized protein: chromatin immunoprecipitation-chip
- ECM4 (YKR076W), S-glutathionyl-(chloro)hydroquinone reductase: chromatin immunoprecipitation-chip
- KNS1 (YLL019C), serine/threonine protein kinase KNS1: chromatin immunoprecipitation-chip
- AHP1 (YLR109W), thioredoxin peroxidase AHP1: microarray RNA expression level
- CCW12 (YLR110C), Ccw12p: chromatin immunoprecipitation-chip
- HOG1 (YLR113W), mitogen-activated protein kinase HOG1: chromatin immunoprecipitation-chip
- YLR257W, uncharacterized protein: chromatin immunoprecipitation-chip
- GSY2 (YLR258W), glycogen (starch) synthase GSY2: chromatin immunoprecipitation-chip, cellular response to heat
- ATP14 (YLR295C), F1F0 ATP synthase subunit h: chromatin immunoprecipitation-chip
- YLR297W, uncharacterized protein: chromatin immunoprecipitation-chip
- ATG39 (YLR312C), Atg39p: chromatin immunoprecipitation-chip, cellular response to heat
- MRPL15 (YLR312W-A), mitochondrial 54S ribosomal protein mL57 MRPL15: chromatin immunoprecipitation-chip, cellular response to heat
- PUN1 (YLR414C), Pun1p: chromatin immunoprecipitation-chip, cellular response to heat
- TSA1 (YML028W), thioredoxin peroxidase TSA1: chromatin immunoprecipitation-chip; microarray RNA expression level
- SUR7 (YML052W), Sur7p: chromatin immunoprecipitation-chip, cellular response to heat; chromatin immunoprecipitation-chip
- YML053C, uncharacterized protein: chromatin immunoprecipitation-chip
- RPS1B (YML063W), 40S ribosomal protein eS1 RPS1B: chromatin immunoprecipitation-chip, cellular response to heat
- TSL1 (YML100W), trehalose 6-phosphate synthase/phosphatase complex subunit: chromatin immunoprecipitation-chip, cellular response to heat
- CUE4 (YML101C), Cue4p: chromatin immunoprecipitation-chip, cellular response to heat
- BUL2 (YML111W), ubiquitin-ubiquitin ligase BUL2: chromatin immunoprecipitation-chip, cellular response to heat
- SOK2 (YMR016C), Sok2p: chromatin immunoprecipitation-chip
- SPO20 (YMR017W), Spo20p: chromatin immunoprecipitation-chip
- NCW1 (YMR122W-A), Ncw1p: chromatin immunoprecipitation-chip, cellular response to heat
- GID8 (YMR135C), glucose-induced degradation complex subunit GID8: chromatin immunoprecipitation-chip, cellular response to heat; chromatin immunoprecipitation-chip
- GAT2 (YMR136W), Gat2p: chromatin immunoprecipitation-chip
- NDE1 (YMR145C), NADH-ubiquinone reductase (H(+)-translocating) NDE1: chromatin immunoprecipitation-chip
- DDR48 (YMR173W), DNA damage-responsive protein 48: microarray RNA expression level
- YMR173W-A: microarray RNA expression level
- ICY1 (YMR195W), Icy1p: chromatin immunoprecipitation-chip, cellular response to heat
- HOR7 (YMR251W-A), Hor7p: chromatin immunoprecipitation-chip, cellular response to heat; chromatin immunoprecipitation-chip
- SCW10 (YMR305C), putative family 17 glucosidase: chromatin immunoprecipitation-chip
- FKS3 (YMR306W), putative 1,3-beta-D-glucan synthase: chromatin immunoprecipitation-chip
- GAS1 (YMR307W), 1,3-beta-glucanosyltransferase GAS1: chromatin immunoprecipitation-chip, cellular response to heat
- HEF3 (YNL014W), translation elongation factor EF-3: chromatin immunoprecipitation-chip, cellular response to heat; chromatin immunoprecipitation-chip
- TCB2 (YNL087W), tricalbin: chromatin immunoprecipitation-chip
- PLS1 (YNL097C-B), Pls1p: chromatin immunoprecipitation-chip, cellular response to heat; chromatin immunoprecipitation-chip
- RAS2 (YNL098C), Ras family GTPase RAS2: chromatin immunoprecipitation-chip
- DCP2 (YNL118C), decapping enzyme complex catalytic subunit: chromatin immunoprecipitation-chip, cellular response to heat
- RPS3 (YNL178W), 40S ribosomal protein uS3 RPS3: chromatin immunoprecipitation-chip
- RHO5 (YNL180C), Rho family GTPase RHO5: chromatin immunoprecipitation-chip
- CHS1 (YNL192W), chitin synthase CHS1: chromatin immunoprecipitation-chip
- YNL234W, uncharacterized protein: chromatin immunoprecipitation-chip
- VNX1 (YNL321W), calcium/hydrogen antiporter: chromatin immunoprecipitation-chip, cellular response to heat
- PHO91 (YNR013C), Pho91p: chromatin immunoprecipitation-chip
- YNR014W, uncharacterized protein: chromatin immunoprecipitation-chip, cellular response to heat; chromatin immunoprecipitation-chip
- RCF2 (YNR018W), Rcf2p: chromatin immunoprecipitation-chip
- PLB3 (YOL011W), lysophospholipase: chromatin immunoprecipitation-chip, cellular response to heat
- YOL014W, uncharacterized protein: chromatin immunoprecipitation-chip, cellular response to heat
- RPP2A (YOL039W), ribosomal protein P2 RPP2A: chromatin immunoprecipitation-chip
- RPS15 (YOL040C), 40S ribosomal protein uS19 RPS15: chromatin immunoprecipitation-chip
- ARG1 (YOL058W), argininosuccinate synthase: chromatin immunoprecipitation-chip
- TRM13 (YOL125W), tRNA:m4X modification enzyme: chromatin immunoprecipitation-chip
- MDH2 (YOL126C), malate dehydrogenase MDH2: chromatin immunoprecipitation-chip, cellular response to heat; chromatin immunoprecipitation-chip
- AKR2 (YOR034C), putative palmitoyltransferase AKR2: microarray RNA expression level
- ISU2 (YOR226C), putative iron-binding protein ISU2: chromatin immunoprecipitation-chip
- HER1 (YOR227W), Her1p: chromatin immunoprecipitation-chip
- TPO4 (YOR273C), Tpo4p: chromatin immunoprecipitation-chip
- MOD5 (YOR274W), tRNA dimethylallyltransferase: chromatin immunoprecipitation-chip
- RPL20B (YOR312C), 60S ribosomal protein eL20 RPL20B: chromatin immunoprecipitation-chip, cellular response to heat
- PUT4 (YOR348C), proline permease PUT4: chromatin immunoprecipitation-chip
- CIN1 (YOR349W), Cin1p: chromatin immunoprecipitation-chip
- YOR365C, putative flavin adenine dinucleotide transporter: microarray RNA expression level
- CIP1 (YPL014W), Cip1p: chromatin immunoprecipitation-chip, cellular response to heat
- RMI1 (YPL024W), Rmi1p: chromatin immunoprecipitation-chip
- SKS1 (YPL026C), putative serine/threonine protein kinase SKS1: chromatin immunoprecipitation-chip, cellular response to heat; chromatin immunoprecipitation-chip
- MRX11 (YPL041C), Mrx11p: chromatin immunoprecipitation-chip
- ALD6 (YPL061W), aldehyde dehydrogenase (NADP(+)) ALD6: chromatin immunoprecipitation-chip, cellular response to heat
- CAR1 (YPL111W), arginase: chromatin immunoprecipitation-chip, cellular response to heat
- ISU1 (YPL135W), iron-binding protein ISU1: chromatin immunoprecipitation-chip
- GIP3 (YPL137C), protein phosphatase regulator GIP3: chromatin immunoprecipitation-chip, cellular response to heat; chromatin immunoprecipitation-chip
- AFT2 (YPL202C), Aft2p: chromatin immunoprecipitation-chip
- USV1 (YPL230W), Usv1p: chromatin immunoprecipitation-chip
- SUT2 (YPR009W), Sut2p: chromatin immunoprecipitation-chip, cellular response to heat; chromatin immunoprecipitation-chip
- CMR3 (YPR013C), Cmr3p: chromatin immunoprecipitation-chip
- YPR063C, uncharacterized protein: chromatin immunoprecipitation-chip
- ROX1 (YPR065W), Rox1p: chromatin immunoprecipitation-chip
- YPR148C, uncharacterized protein: chromatin immunoprecipitation-chip
- NCE102 (YPR149W), Nce102p: chromatin immunoprecipitation-chip
